UMP biosynthesis via de novo pathway in Escherichia coli O157:H7

Class: Pyrimidine metabolism

Sub-pathway: (S)-dihydroorotate from bicarbonate
Step 1 of 3: Carbamoyl phosphate synthase small chain, gene carA (Z0037), UniProt P0A6F2, EC 6.3.5.5
  hydrogencarbonate + L-glutamine + 2 ATP + H2O = carbamoyl phosphate + L-glutamate + 2 ADP + phosphate + 2 H(+) [RHEA:18633]
  L-glutamine + H2O = L-glutamate + NH4(+) [RHEA:15889]
  Function: Small subunit of the glutamine-dependent carbamoyl phosphate synthetase (CPSase). CPSase catalyzes the formation of carbamoyl phosphate from the ammonia moiety of glutamine, carbonate, and phosphate donated by ATP, constituting the first step of 2 biosynthetic pathways, one leading to arginine and/or urea and the other to pyrimidine nucleotides. The small subunit (glutamine amidotransferase) binds and cleaves glutamine to supply the large subunit with the substrate ammonia.
  Evidence for the pathway: by sequence model
Step 1 of 3: Carbamoyl phosphate synthase large chain, gene carB (Z0038), UniProt P63737, EC 6.3.4.16, 6.3.5.5
  hydrogencarbonate + L-glutamine + 2 ATP + H2O = carbamoyl phosphate + L-glutamate + 2 ADP + phosphate + 2 H(+) [RHEA:18633]
  hydrogencarbonate + NH4(+) + 2 ATP = carbamoyl phosphate + 2 ADP + phosphate + 2 H(+) [RHEA:18029]
  Cofactors: Mg(2+), Mn(2+)
  Function: Large subunit of the glutamine-dependent carbamoyl phosphate synthetase (CPSase). CPSase catalyzes the formation of carbamoyl phosphate from the ammonia moiety of glutamine, carbonate, and phosphate donated by ATP, constituting the first step of 2 biosynthetic pathways, one leading to arginine and/or urea and the other to pyrimidine nucleotides. The large subunit (synthetase) binds the substrates ammonia (free or transferred from glutamine from the small subunit), hydrogencarbonate and ATP and carries out an ATP-coupled ligase reaction, activating hydrogencarbonate by forming carboxy phosphate which reacts with ammonia to form carbamoyl phosphate.
  Evidence for the pathway: by sequence model
Step 2 of 3: Aspartate carbamoyltransferase catalytic subunit, gene pyrB (Z5856), UniProt P0A788, EC 2.1.3.2
  carbamoyl phosphate + L-aspartate = N-carbamoyl-L-aspartate + phosphate + H(+) [RHEA:20013]
  Function: Catalyzes the condensation of carbamoyl phosphate and aspartate to form carbamoyl aspartate and inorganic phosphate, the committed step in the de novo pyrimidine nucleotide biosynthesis pathway.
  Evidence for the pathway: by sequence model
Step 3 of 3: Dihydroorotase, gene pyrC (Z1699), UniProt Q8X8N8, EC 3.5.2.3
  (S)-dihydroorotate + H2O = N-carbamoyl-L-aspartate + H(+) [RHEA:24296]
  Cofactors: Zn(2+)
  Evidence for the pathway: by sequence model

Sub-pathway: orotate from (S)-dihydroorotate (quinone route)
Step 1 of 1: Dihydroorotate dehydrogenase (quinone), gene pyrD (Z1294), UniProt P0A7E2, EC 1.3.5.2
  (S)-dihydroorotate + a quinone = orotate + a quinol [RHEA:30187]
  Cofactors: FMN
  Location: Cell membrane; Peripheral membrane protein
  Function: Catalyzes the conversion of dihydroorotate to orotate with quinone as electron acceptor.

Sub-pathway: UMP from orotate
Step 1 of 2: Orotate phosphoribosyltransferase, gene pyrE (Z5066), UniProt Q8XD99, EC 2.4.2.10
  orotidine 5'-phosphate + diphosphate = orotate + 5-phospho-alpha-D-ribose 1-diphosphate [RHEA:10380]
  Cofactors: Mg(2+)
  Function: Catalyzes the transfer of a ribosyl phosphate group from 5-phosphoribose 1-diphosphate to orotate, leading to the formation of orotidine monophosphate (OMP).
  Evidence for the pathway: by sequence model
Step 2 of 2: Orotidine 5'-phosphate decarboxylase, gene pyrF (Z2525), UniProt P58640, EC 4.1.1.23
  orotidine 5'-phosphate + H(+) = UMP + CO2 [RHEA:11596]
  Function: Catalyzes the decarboxylation of orotidine 5'-monophosphate (OMP) to uridine 5'-monophosphate (UMP).
  Evidence for the pathway: by sequence model
